MNXR193591: reaction in the MetaNetX namespace

Reaction: D-galactose + an alpha-L-fucosyl-(1->2)-beta-D-galactosyl derivative = a B antigen + H2O
Not balanced or not checked.
Compounds:
- D-galactose (MNXM1108176; chebi:4139), C6H12O6, charge 0, SMILES OC[C@H]1OC(O)[C@H](O)[C@@H](O)[C@H]1O
- an alpha-L-fucosyl-(1->2)-beta-D-galactosyl derivative (MNXM732225; chebi:140327), C12H21O10*, charge 0, SMILES [*]O[C@@H]1O[C@H](CO)[C@H](O)[C@H](O)[C@H]1O[C@@H]1O[C@@H](C)[C@@H](O)[C@@H](O)[C@@H]1O
- a B antigen (MNXM164448; metacycM:B-antigen), C18H31O15*, charge 0, SMILES [*]O[C@@H]1O[C@H](CO)[C@H](O)[C@H](O[C@H]2O[C@H](CO)[C@H](O)[C@H](O)[C@H]2O)[C@H]1O[C@H]1O[C@@H](C)[C@@H](O)[C@H](O)[C@@H]1O
- H2O (WATER; mnx:WATER), H2O, charge 0, SMILES [H]O[H]
EC numbers: 3.2.1.M26

The same reaction in each source database:
- MetaCyc RXN-21993: a B antigen + H2O => D-galactopyranose + an H antigen
